Module: Oleandomycin biosynthesis, malonyl-CoA + methylmalonyl-CoA => 8,8a-deoxyoleandolide => oleandomycin
KEGG module M00775
Class: Pathway modules > Biosynthesis of terpenoids and polyketides > Macrolide biosynthesis

## Reaction steps
(1) Malonyl-CoA + Methylmalonyl-CoA => 8,8a-Deoxyoleandolide. Malonyl-CoA + 6 Methylmalonyl-CoA + 6 NADPH + 6 H+ <=> 8,8a-Deoxyoleandolide + 7 CoA + 7 CO2 + H2O + 6 NADP+ (R06453); catalysed by 8,8a-deoxyoleandolide synthase 1 (oleAI, K16007), 8,8a-deoxyoleandolide synthase 2 (oleAII, K24565), 8,8a-deoxyoleandolide synthase 3 (oleAIII, K24566).
(2) 8,8a-Deoxyoleandolide => Oleandolide. 8,8a-Deoxyoleandolide + 2 NADPH + 2 H+ + 2 Oxygen <=> Oleandolide + 2 NADP+ + 3 H2O (R06454); catalysed by cytochrome P450 monooxygenase OleP (oleP, CYP107D, K16008).
(3) Oleandolide => L-Olivosyl-oleandolide. Oleandolide + dTDP-L-olivose <=> L-Olivosyl-oleandolide + dTDP (R06455); catalysed by glycosyltransferase OleGII (oleGII, K16009).
(4) L-Olivosyl-oleandolide => L-Oleandrosyl-oleandolide. L-Olivosyl-oleandolide + S-Adenosyl-L-methionine <=> L-Oleandrosyl-oleandolide + S-Adenosyl-L-homocysteine (R06456, EC 2.1.1.239); catalysed by L-olivosyl-oleandolide 3-O-methyltransferase (oleY, K13320).
(5) L-Oleandrosyl-oleandolide => Oleandomycin. L-Oleandrosyl-oleandolide + dTDP-D-desosamine <=> Oleandomycin + dTDP (R06457); catalysed by desosaminyltransferase OleGI (oleGI, K16010).

## Required orthologs, block by block
(1) complex of 8,8a-deoxyoleandolide synthase 1 (oleAI, K16007) + 8,8a-deoxyoleandolide synthase 2 (oleAII, K24565) + 8,8a-deoxyoleandolide synthase 3 (oleAIII, K24566)
(2) cytochrome P450 monooxygenase OleP (oleP, CYP107D, K16008)
(3) glycosyltransferase OleGII (oleGII, K16009)
(4) L-olivosyl-oleandolide 3-O-methyltransferase (oleY, K13320)
(5) desosaminyltransferase OleGI (oleGI, K16010)

## Logical definition
K16007+K24565+K24566 K16008 K16009 K13320 K16010

## Pathways
* Biosynthesis of 12-, 14- and 16-membered macrolides (map00522)
* Metabolic pathways (map01100)
* Biosynthesis of secondary metabolites (map01110)
